Text mining of the figure suggests these Homo sapiens genes: IRS1, PNPLA2, EGR1, PDE3B, ADORA1
Text mining of the figure suggests these Mus musculus genes: Pnpla2, Egr1, Pde3b, ac, Adora1

Caption: Principal hormonal, autocrine/paracrine modulators of adipocyte lipolysis. The binding of insulin to its receptor, IRS-1, leads to the activation of both PI3K/Akt and mTORC1 pathways, which result in the inhibition of lipolysis, either through the decrease of cAMP levels by PDE-3B (PI3K pathway) or by inhibiting the transcription of ATGL. The gut hormone ghrelin is also considered anti-lipolytic since it stimulates the PI3K pathway as well. Furthermore, lipolysis can also be inhibited by adiponectin, which inhibits PKA, through the reduction of its regulatory subunit of RIIα. In contrast, many of lipolysis’ regulators act on the pro-lipolytic PKA pathway, which is typically activated by catecholamines and can be inhibited by different factors upon binding to their respective Gi-coupled receptors. Of note, catecholamines and adenosine can both have pro- and anti-lipolytic effects depending on which receptor is predominantly expressed. AC, adenylyl cyclase; AR, adrenergic receptor; ATGL, adipose triglyceride lipase; cAMP, cyclic adenosine monophosphate; Egr1, Early growth response protein 1; FoxO1, forkhead box protein O1; GPCRs, G-protein-coupled receptors; HSL, hormone-sensitive lipase; IRS, insulin receptor substrate; mTORC1, mammalian target of rapamycin complex 1; PDE-3B, phosphodiesterase 3B; PI3K, phosphoinositide 3-kinase; PKA, protein kinase A; PKB, protein kinase B; NE/E, norepinephrine/epinephrine; ADORA1, adenosine receptor A1; ADORA2, adenosine receptor A2; S/M/LCFA, short-/medium-/long-chain fatty acid.
Paper: The Molecular Brakes of Adipose Tissue Lipolysis. Yongguo Li, et al. Front Physiol. 2022;13:826314. PMC8907745, F2
Pathway figure: Molecular Brakes of Adipose Tissue Lipolysis
